C1y-C8x:O1a-*:C1z+C2x-C8y+C8x; C1z-C8y:O1a-*:C1y+C2x+C6a-C8x+C8x+C6a
KEGG reaction class RC00270 (atom-type changes at the reaction centre, the different atoms and the matched atoms)

## Substrate-product pairs
- Benzoate / 1,6-Dihydroxycyclohexa-2,4-diene-1-carboxylate
- (3S,4R)-3,4-Dihydroxycyclohexa-1,5-diene-1,4-dicarboxylate / Terephthalate
- Benzoate / (1R,6S)-1,6-Dihydroxycyclohexa-2,4-diene-1-carboxylate
- Toluate / cis-1,2-Dihydroxy-4-methylcyclohexa-3,5-diene-1-carboxylate
- 4-Fluorobenzoate / 4-Fluorocyclohexadiene-cis,cis-1,2-diol-1-carboxylate
- 3-Fluorobenzoate / 5-Fluorocyclohexadiene-cis,cis-1,2-diol-1-carboxylate

## Reactions
- Benzoate + NADH + H+ + Oxygen <=> 1,6-Dihydroxycyclohexa-2,4-diene-1-carboxylate + NAD+ (R07188)
- Terephthalate + Oxygen + NADH + H+ <=> (3S,4R)-3,4-Dihydroxycyclohexa-1,5-diene-1,4-dicarboxylate + NAD+ (R05148)
- Benzoate + NADPH + H+ + Oxygen <=> (1R,6S)-1,6-Dihydroxycyclohexa-2,4-diene-1-carboxylate + NADP+ (R05622)
- Benzoate + NADH + H+ + Oxygen <=> (1R,6S)-1,6-Dihydroxycyclohexa-2,4-diene-1-carboxylate + NAD+ (R05621)
- Toluate + Oxygen + NADH + H+ <=> cis-1,2-Dihydroxy-4-methylcyclohexa-3,5-diene-1-carboxylate + NAD+ (R05290)
- 4-Fluorobenzoate + NADH + H+ + Oxygen <=> 4-Fluorocyclohexadiene-cis,cis-1,2-diol-1-carboxylate + NAD+ (R08110)
- 3-Fluorobenzoate + NADH + H+ + Oxygen <=> 5-Fluorocyclohexadiene-cis,cis-1,2-diol-1-carboxylate + NAD+ (R08109)
- Toluate + Oxygen + NADPH + H+ <=> cis-1,2-Dihydroxy-4-methylcyclohexa-3,5-diene-1-carboxylate + NADP+ (R05291)

## Pathways
- Benzoate degradation (rn00362)
- Fluorobenzoate degradation (rn00364)
- Xylene degradation (rn00622)
- Polycyclic aromatic hydrocarbon degradation (rn00624)
- Metabolic pathways (rn01100)
- Microbial metabolism in diverse environments (rn01120)
- Degradation of aromatic compounds (rn01220)

## Orthologs
- benzoate/toluate 1,2-dioxygenase subunit alpha [EC:1.14.12.10 1.14.12.-] (K05549)
- benzoate/toluate 1,2-dioxygenase subunit beta [EC:1.14.12.10 1.14.12.-] (K05550)
- benzoate/toluate 1,2-dioxygenase reductase component [EC:1.18.1.-] (K05784)
- terephthalate 1,2-dioxygenase oxygenase component alpha subunit [EC:1.14.12.15] (K18074)
- terephthalate 1,2-dioxygenase oxygenase component beta subunit [EC:1.14.12.15] (K18075)
- terephthalate 1,2-dioxygenase reductase component [EC:1.18.1.-] (K18077)
